A logical model


Species
- Dl: symbol Delta; levels 0-1; fixed. The Notch ligand Delta is expressed throughout the mesoderm at late stage 9 and stage 10 (Kooh et al., 1993, Majumder et al., 2012; Guruharsha et al., 2012).
- Notch: levels 0-1. Notch is ubiquitously expressed during gastrulation. It is activated by Delta (DL) and Serrate (SER). Notch null embryos, lacking both maternally contributed and zygotically expressed Notch, fail to modulate Twist expression into low and high mesoderm domains at stage 10, resulting in maintained uniform high Twist levels. Notch signaling acts as a transcriptional switch that alleviates Su(H)-mediated repression and converts Su(H) from a transcriptional repressor into a transcriptional activator. Furthermore, Su(H) could affect Twist expression through a multi-layer mechanism that includes dire
- Notch: symbol Nicd; levels 0-1. A proteolytic processing mediates the release of the Notch intracellular domain (NICD), which enters the nucleus and interacts with the DNA-binding CSL protein (Su(H) in the model). Pan-mesodermal expression of a constitutively activated form of Notch (Nintra) has an effect opposite to that of a complete loss of Notch function: fewer cells express high Twist levels. Mastermind (MAM) and other transcription factors are recruited to the CSL complex, whereas co-repressors are released (probably GRO, CtTB). The assembly of the co-activator complex results in turnover of NICD. In the absence of Not
- extra macrochaetae: symbol Emc; levels 0-1. In the embryonic mesoderm, Extra Macrochaetae (EMC) is expressed uniformly during gastrulation until stage 10.
- Enhancer of split: symbol E_Spl; levels 0-2. Enhancer of split (E(SPL)) bHLH proteins are Notch-regulated transcriptional repressors. They directly bind promoters, recruit co-repressors, and repress transcription. In addition, these proteins interact with other promoter- bound bHLH proteins expressed throughout the mesoderm at uniform low levels. At stage 10, Df(3R)E(SPL) mutant embryos maintained uniform high Twist expression throughout the mesoderm. Like Notch null mutants, Df(3R)E(SPL) mutant embryos do not modulate Twist into low and high domains. Mesodermally expressed E(SPL) genes repress Twist at stage 10.
- Hairless: symbol H; levels 0-1; fixed. Hairless antagonizes Notch signalling by recruiting GRO and CtBP (Nagel et al., 2005, Maier et al., 2008, Johnson et al., 2011, Nagel et al., 2011).
- Groucho: symbol Gro; levels 0-1; fixed. Groucho is a co-repressor recruited by CSL proteins in the absence of Notch signalling. Nagel et al., 2007, Nagel et al., 2011, Kurth et al., 2011; Turki-Judeh et al., 2012.
- C-terminal Binding Protein: symbol CtBP; levels 0-1; fixed. In the absence of Notch activity, CSL proteins (CBF1, Su(H) and LAG-1) recruit co-repressors. The adaptor Hairless (H) tethers the more global repressors Groucho and C-terminal binding protein (CtBP), which recruit histone deacetylases. Nagel et al., 2005; Nagel et al., 2007, Nagel et al., 2011; Kurth et al., 2011.
- Mastermind: symbol Mam; levels 0-1; fixed. The co-activator Mastermind (MAM) is required to activate transcription. MAM proteins from different species share little sequence homology apart from a N-terminal region that forms an extended‚ helical domain that contacts CSL and the Ank domain of NICD, thereby enabling the formation of a trimeric complex. This complex triggers the transcription of Notch target genes. Helms et al., 1999; Morel et al., 2001; Cave et al., 2008.
- p300: levels 0-1; fixed. The histone acetylase P300 promotes the assembly of initiation and elongation complexes, once it is recruited by MAM on NICD regulated promotors. Takizawa et al., 2003, Tapanes-Castillo et al., 2004).
- Suppressor of Hairless: symbol Su_H; levels 0-1; fixed. Supressor of Hairless (Su(H)) null mutant embryos modulate Twist levels properly and exhibit the low and high Twist pattern characteristic of wild-type embryos at stage 10. The pan-mesodermal expression of a constitutively trans-activating form of Su(H), Su(H)-VP16, leads to an expansion of the high Twist domain, a process involving Su(H). The Notch null phenotype results from the loss of a transcriptional switch that converts Su(H) from a constitutive repressor into an activator.
- Ski Interacting Protein: symbol Bx42; levels 0-1; fixed. Bx42 (SKIP (Ski-interacting protein) in mammals) is a transcriptional co-regulator and component of spliceosome that is recruited to promoters regulated by NICD. Mam in turn recruits the histone acetylase P300, which promotes assembly of initiation and elongation complexes (Negeri et al., 2002).
- Daughterless: symbol Da; levels 0-1; fixed. Daughterless (DA) is ubiquitously expressed throughout development (Cronmiller et al., 1993) and is required to maintain high Twist expression throughout the mesoderm during gastrulation. Loss- and gain-of-function experiments indicated that DA is a critical regulator of Twist in the early mesoderm and that inhibition of DA activity is required for proper Twist modulation (Castanon et al., 2001). Expressed at high levels in the early mesoderm, EMC has been shown to genetically and biochemically interact with DA, thereby providing a mechanism for inhibiting DA activity (Tapanes-Castillo et al.,
- Twist: symbol Twi; levels 0-2. Twist mutant embryo develop no mesoderm (Furlong, 2001). Wingless and Sloppy paired are required to generate higher levels of twist expression (Bodmer et al 1990; Baylies et al 1996; Reichmann et al 1997). Twist activity is required for the formation of most body wall muscle.

Logical rules
- Notch: level 1 if Delta = 1; otherwise 0
   inputs: Dl (activates)
- Notch (Nicd): level 1 if Notch = 1; otherwise 0
   inputs: Notch (activates)
- extra macrochaetae: level 1 if Nicd = 1; otherwise 0
   inputs: Notch (Nicd) (activates)
- Enhancer of split: level 1 if Nicd = 0 or Nicd = 1 and H = 0 and Gro = 0 and CtBP = 0 and Mam = 0 or Nicd = 1 and H = 0 and Gro = 0 and CtBP = 1 and Mam = 0 or Nicd = 1 and H = 0 and Gro = 1 and Mam = 0 or Nicd = 1 and H = 1 and Mam = 0; level 2 if Nicd = 1 and H = 0 and Gro = 0 and CtBP = 0 and Mam = 1; otherwise 0
   inputs: Notch (Nicd) (dual effect), Hairless (inhibits), Groucho (inhibits), C-terminal Binding Protein (inhibits), Mastermind (dual effect)
- Twist: level 1 if Emc = 1 and E_Spl = 1 and Da = 1; level 2 if Emc = 0 and Da = 1 or Emc = 1 and E_Spl = 0 and Da = 1; otherwise 0
   inputs: extra macrochaetae (inhibits), Enhancer of split (inhibits), Daughterless (activates)

This is source.multivalued (SBML model, repository sybila/biodivine-boolean-models).



Notch signaling is involved in the modulation of Twist expression and the subdivision of the mesoderm into high and low domain of Twist. The binding of Delta leads to the cleavage and the release of the Notch intracellular domain NICD. During mesoderm specification, NICD can inhibit Twist by forming a complex with EMC, or in combination with Enhancer of split and Suppressor of hairless proteins. In this regard, we modeled the effect of Notch pathway on Twist expression. Our defined initial states reproduce biological data during mesoderm specification. When Delta is ON (high or medium signaling), the level of Twist expression can decrease from 2 to 1 or 0. When Delta is OFF (no signaling), Twist is expressed at its maximal level 2.